SLC38A3 protein (gene SLC38A3, UniProt Q3MHG9, BMDBP02095)

Organism: Bos taurus
Type: enzyme
General function: Amino acid transport and metabolism

Associated metabolites:
L-Histidine; L-Glutamine